A KEGG ortholog group

Reactions catalysed:
Ethanol + NADP+ <=> Acetaldehyde + NADPH + H+ (R00746)
Glycerol + NADP+ <=> D-Glyceraldehyde + NADPH + H+ (R01041)
L-Gulonate + NADP+ <=> D-Glucuronate + NADPH + H+ (R01481)
6-Hydroxyhexanoic acid + NADP+ <=> Adipate semialdehyde + NADPH + H+ (R05231)

Pathways:
Glycolysis / Gluconeogenesis (map00010)
Pentose and glucuronate interconversions (map00040)
Ascorbate and aldarate metabolism (map00053)
Glycerolipid metabolism (map00561)
Pyruvate metabolism (map00620)
Caprolactam degradation (map00930)
Metabolic pathways (map01100)
Biosynthesis of secondary metabolites (map01110)
Microbial metabolism in diverse environments (map01120)
Degradation of aromatic compounds (map01220)
Biosynthesis of cofactors (map01240)
Chemical carcinogenesis - reactive oxygen species (map05208)

Modules:
Glucuronate pathway (uronate pathway) (M00014)
Ascorbate biosynthesis, animals, glucose-1P => ascorbate (M00129)

Functional classification:
KEGG Orthology (KO) > Brite Hierarchies > Protein families: signaling and cellular processes > Exosome
Enzymes > 1. Oxidoreductases > 1.1  Acting on the CH-OH group of donors > 1.1.1  With NAD+ or NADP+ as acceptor > 1.1.1.2  this ortholog
Exosome > Exosomal proteins > Exosomal proteins of other body fluids (saliva and urine)

The ortholog described above: alcohol dehydrogenase (NADP+)
KEGG ortholog K00002
Symbol: AKR1A1, adh
EC: 1.1.1.2

Genes in model organisms:
Homo sapiens (human): AKR1A1
Mus musculus (house mouse): Akr1a1
Drosophila melanogaster (fruit fly): CG2767
Saccharomyces cerevisiae (budding yeast): ADH7, ADH6
Arabidopsis thaliana (thale cress): AKR4C10, AT5G01670
Rattus norvegicus (rat): Akr1a1
Danio rerio (zebrafish): akr1a1a, akr1a1b
Schizosaccharomyces pombe (fission yeast): SPOM_SPAC26F1.07
Oryza sativa japonica (Japanese rice): 136356546, 4327475, 4327476, 4338987, 4339090, 9271397
Synechocystis sp. PCC 6803: slr0942

Cross-references:
COG: COG0656
GO: 0008106

References:
Bohren KM et al. The aldo-keto reductase superfamily. cDNAs and deduced amino acid sequences of human aldehyde and aldose reductases. J Biol Chem 264:9547-51 (1989) PMID:2498333
